Olfr736 (MGI:MGI:3030570)
Organism: Mus musculus
Type: Gene Ontology causal activity model

Annotated activities:
- Or11j4 acts causally upstream of or within sensory perception of smell [sequence alignment: PMID 14611657]
- Or11j4 acts causally upstream of or within G protein-coupled receptor signaling pathway [sequence alignment: PMID 14611657]
- Or11j4 has olfactory receptor activity [sequence alignment: PMID 14611657]
Other statements:
- Or11j4 (located in membrane) [sequence alignment: PMID 14611657]